MNXR148248: L-xylose 1-dehydrogenase

Reaction: H(+) (MNXM1) + L-xylono-1,4-lactone (MNXM4031) + NADPH (MNXM738702) = NADP(+) (MNXM5) + L-xylose (MNXM734858)
Mass and charge balanced.
Compounds:
- H(+) (MNXM1; mnx:PROTON), H, charge 1, SMILES [H+]
- L-xylono-1,4-lactone (MNXM4031; chebi:18118), C5H8O5, charge 0, SMILES O=C1O[C@@H](CO)[C@@H](O)[C@@H]1O
- NADPH (MNXM738702; chebi:57783), C21H26N7O17P3, charge -4, SMILES NC(=O)C1=CN([C@@H]2O[C@H](COP(=O)([O-])OP(=O)([O-])OC[C@H]3O[C@@H](N4C=NC5=C4N=CN=C5N)[C@H](OP(=O)([O-])[O-])[C@@H]3O)[C@@H](O)[C@H]2O)C=CC1
- NADP(+) (MNXM5; chebi:58349), C21H25N7O17P3, charge -3, SMILES NC(=O)C1=CC=C[N+]([C@@H]2O[C@H](COP(=O)([O-])OP(=O)([O-])OC[C@H]3O[C@@H](N4C=NC5=C4N=CN=C5N)[C@H](OP(=O)([O-])[O-])[C@@H]3O)[C@@H](O)[C@H]2O)=C1
- L-xylose (MNXM734858; chebi:17979), C5H10O5, charge 0, SMILES O=C[C@@H](O)[C@H](O)[C@@H](O)CO
EC numbers: 1.1.1.113 (L-xylose 1-dehydrogenase); 1.3.1.20 (trans-1,2-dihydrobenzene-1,2-diol dehydrogenase)

The same reaction in each source database:
- Rhea 15789: L-xylose + NADP(+) = L-xylono-1,4-lactone + NADPH + H(+)
- SABIO-RK 3369: NADP+ + L-Xylose = H+ + NADPH + L-Xylono-1,4-lactone
- ModelSEED rxn20018 (L-xylose 1-dehydrogenase; L-XYLOSE-1-DEHYDROGENASE-RXN.c; L-xylose dehydrogenase; L-xylose:NADP+ 1-oxidoreductase; NADPH-xylose reductase): NADP + C11476 = NADPH + H+ + L-Xylono-1,4-lactone
